Curated chemical-gene interactions, Comparative Toxicogenomics Database
Organism: Apricaphanius iberus

The compound analog results in decreased activity of protein:
- ACHE (PMID 18433895)

Interactions in context:
- the compound analog inhibits the reaction [ACHE protein results in increased metabolism of Acetylthiocholine] (PMID 18433895)

Compound: Physostigmine (MeSH D010830)
